Relations of Homo sapiens ARIH2OS in Comparative Toxicogenomics Database, through Pathway Commons
Gene-to-gene relations here were derived automatically, often by joining two papers through a shared chemical. They need not mean that one gene acts on the other.

ARIH2OS has its expression controlled by INS [PMID 28628672].
ARIH2OS is affected by 2,2',4,4'-Tetrabromodiphenyl ether [PMID 19095052]; 3-isobutyl-1-methyl-7H-xanthine [PMID 28628672]; N(alpha)-methyl-L-tryptophan [PMID 31054353]; benzo[a]pyrene [PMID 20064835]; bisphenol A [PMID 28628672]; cisplatin [PMID 27392435]; clothianidin [PMID 31626844]; dexamethasone [PMID 28628672]; formaldehyde [PMID 23649840]; indometacin [PMID 28628672]; leflunomide [PMID 28988120]; methyl methanesulfonate [PMID 23649840].